Curated chemical-gene interactions, Comparative Toxicogenomics Database
Organism: Homo sapiens

Interactions in context:
- ABCB1 protein results in increased transport of the compound (PMID 26995013)
- the compound inhibits the reaction [ABCB1 protein results in increased transport of Quinidine] (PMID 26995013)
- the compound inhibits the reaction [SLC5A5 protein results in increased uptake of Iodides] (PMID 32065294)

Effects on cell and tissue processes:
- the compound inhibits the reaction [[SLC5A5 protein results in increased positive regulation of iodide transport] which results in increased uptake of Iodides], in HEK293 Cells (PMID 32065294)

Compound: methoxyfenozide (MeSH C406712)
